A drug

[Properties]
  Formula: C6426H9908N1686O2013S46
  Exact mass: 144375.1916
  Mol weight: 144464.59
  Type: Peptide Monoclonal antibody
  Sequence: (Heavy chain) EIQLVQSGAE VKKPGASVKV SCKASGYTFT NYGMNWVKQA PGQGLKWMGW INTNTGEPTY AEEFKGRFTF TLDTSISTAY MELSSLRSED TAVYYCAREG DAMDYWGQGT TVTVSSASTK GPSVFPLAPS SKSTSGGTAA LGCLVKDYFP EPVTVSWNSG ALTSGVHTFP AVLQSSGLYS LSSVVTVPSS SLGTQTYICN VNHKPSNTKV DKKVEPKSCD KTHTCPPCPA PELLGGPSVF LFPPKPKDTL MISRTPEVTC VVVDVSHEDP EVKFNWYVDG VEVHNAKTKP REEQYNSTYR VVSVLTVLHQ DWLNGKEYKC KVSNKALPAP IEKTISKAKG QPREPQVYTL PPSRDELTKN QVSLTCLVKG FYPSDIAVEW ESNGQPENNY KTTPPVLDSD GSFFLYSKLT VDKSRWQQGN VFSCSVMHEA LHNHYTQKSL SLSPGK (Light chain) EIVLTQSPAT LSLSPGERAT LSCSASSSVS YMHWYQQKPG QAPKRWIYDT SKLASGVPAR FSGSGSGTDY SLTISSLEPE DFAVYYCQQW NSYPFTFGQG TKLEIKRTVA APSVFIFPPS DEQLKSGTAS VVCLLNNFYP REAKVQWKVD NALQSGNSQE SVTEQDSKDS TYSLSSTLTL SKADYEKHKV YACEVTHQGL SSPVTKSFNR GEC (Disulfide bridge: H22-H96, H143-H199, H219-L213, H225-H'225, H228-H'228, H260'H320, H366-H424, H'22-H'96, H'143-H'199, H'219-L'213, H'260-H'320, H'366-H'424, L23-L87, L133-L193, L'23-L'87, L'133-L'193)

[Efficacy]
  Antineoplastic

[Targets]
  TNFRSF7 (CD27)

[Pathways of the targets]
  Cytokine-cytokine receptor interaction (hsa04060)

Name of this drug: Boserolimab (USAN)
KEGG drug D12256

[Classification]
  Target-based classification of drugs > Signaling molecules and receptors > Cytokine receptors > Tumor necrosis factor receptors > TNFRSF7 (CD27)

[Cross-references]
  CAS: 2209116-30-1
  PubChem: 497620669
